Left side:
- a 1-acyl-sn-glycero-3-phosphate [1-acyl-sn-glycerol 3-phosphate(2−)]: CHEBI:57970; formula C4H6O7PR, charge -2; SMILES *C(=O)OC[C@@H](O)COP(=O)([O-])[O-]
- dodecanoyl-CoA [lauroyl-CoA(4−)]: CHEBI:57375; formula C33H54N7O17P3S, charge -4; SMILES CCCCCCCCCCCC(=O)SCCNC(=O)CCNC(=O)[C@H](O)C(C)(C)COP(=O)([O-])OP(=O)([O-])OC[C@H]1O[C@@H](n2cnc3c(N)ncnc32)[C@H](O)[C@@H]1OP(=O)([O-])[O-]
Right side:
- a 1-acyl-2-dodecanoyl-sn-glycero-3-phosphate [1-acyl-2-dodecanoyl-sn-glycero-3-phosphate(2−)]: CHEBI:64865; formula C16H28O8PR, charge -2; SMILES *C(=O)OC[C@H](COP(=O)([O-])[O-])OC(=O)CCCCCCCCCCC
- CoA [coenzyme A(4−)]: CHEBI:57287; formula C21H32N7O16P3S, charge -4; SMILES CC(C)(COP(=O)([O-])OP(=O)([O-])OC[C@H]1O[C@@H](n2cnc3c(N)ncnc32)[C@H](O)[C@@H]1OP(=O)([O-])[O-])[C@@H](O)C(=O)NCCC(=O)NCCS
Reaction SMILES (left to right): *C(=O)OC[C@@H](O)COP(=O)([O-])[O-].CCCCCCCCCCCC(=O)SCCNC(=O)CCNC(=O)[C@H](O)C(C)(C)COP(=O)([O-])OP(=O)([O-])OC[C@H]1O[C@@H](N2C=NC3=C2N=CN=C3N)[C@H](O)[C@@H]1OP(=O)([O-])[O-]>>*C(=O)OC[C@]([H])(COP(=O)([O-])[O-])OC(=O)CCCCCCCCCCC.CC(C)(COP(=O)([O-])OP(=O)([O-])OC[C@H]1O[C@@H](N2C=NC3=C2N=CN=C3N)[C@H](O)[C@@H]1OP(=O)([O-])[O-])[C@@H](O)C(=O)NCCC(=O)NCCS
Status: approved, chemically balanced.

Literature: PMID:20694142

These participants make up RHEA:44304: a 1-acyl-sn-glycero-3-phosphate + dodecanoyl-CoA = a 1-acyl-2-dodecanoyl-sn-glycero-3-phosphate + CoA
General form of 2 reaction(s):
- 1-(9Z-octadecenoyl)-sn-glycero-3-phosphate + dodecanoyl-CoA = 1-(9Z)-octadecenoyl-2-dodecanoyl-sn-glycero-3-phosphate + CoA (RHEA:37591)
- 1-heptadecanoyl-sn-glycero-3-phosphate + dodecanoyl-CoA = 1-heptadecanoyl-2-dodecanoyl-sn-glycero-3-phosphate + CoA (RHEA:44384)
